N-acetyl-N-formyl-5-methoxykynurenamine
Azumapecten farreri, Comparative Toxicogenomics Database, MeSH C041550

Effects on cell and tissue processes:
- [sodium arsenate affects amine metabolic process] which results in decreased abundance of N-acetyl-N-formyl-5-methoxykynurenamine, in Gills (PMID 36459772)
